Cyclosporine
Oryctolagus cuniculus, Comparative Toxicogenomics Database, MeSH D016572

Cyclosporine results in decreased activity of protein:
- MPO (PMID 1336536)

Cyclosporine results in increased expression of protein:
- PRL (PMID 11924803)

Interactions in context:
- Cyclosporine inhibits the reaction [ABCC1 protein results in increased export of Vincristine] (PMID 17404811)
- [Cyclosporine co-treated with Methylprednisolone] results in increased expression of PRL protein (PMID 11924803)

Effects on cell and tissue processes:
- Cyclosporine results in decreased androgen metabolic process, in Lacrimal Apparatus (PMID 16303967)
- [Cyclosporine results in decreased androgen metabolic process] which results in decreased chemical synthesis of 6 beta-hydroxytestosterone, in Lacrimal Apparatus (PMID 16303967)
- [Cyclosporine results in decreased androgen metabolic process] which results in decreased hydroxylation of Testosterone, in Lacrimal Apparatus (PMID 16303967)
